AGN 194204
Mus musculus, Comparative Toxicogenomics Database, MeSH C430898

AGN 194204 results in decreased expression of mRNA:
- Aebp2, Ahnak, Anxa2, Atf3, Bzw2, Ccl3, Ccl4, Cd24a, Cd5, Cd6, Cldnd1, Clic4, Crybg1, Csf2, Dennd5a, Eed, Emp1, Emp3, Epb41, Ezh2, Furin, Gadd45b, Gapdh, Gbp2b, Gbp2, Gja1, Gpr65, Hk2, Htra2, Icos, Ifi47, Ifitm3, Igtp, Il12rb1, Il13, Il17a, Il1r2, Il2, Il2ra, Il2rb, Il3, Il7r, Il9, Irf1, Klf6, Lgals1, Lmna, Lrrc58, Lta, Man1a, Pcgf5, Pim1, Prnp, Ramp3, Scin, Slc3a2, Stat5b, Tap1, Tgtp1, Traf4, Ubald2 (PMID 16339527)
- Bcl6, Cela1, Cyp7b1, Dio1, Egfr, Hba-a1, Hbb-b1, Hsd3b2, Hsd3b5, Hspa5, Lifr, Orm1, Tsc22d1, Tubb2a (PMID 15302862)
- Ifng, Il12rb2, Tbx21 (PMID 11970994)

AGN 194204 results in increased expression of mRNA:
- Acaa2, Adam19, Anxa11, Arl4c, Atp1a1, Bcl2a1a, Bcl2a1b, Bcl2a1d, Bnip3l, Camk2d, Ccng2, Cd3e, Cotl1, Cpt1a, Crabp2, Csrp1, Cst3, Cyb5a, Dgka, Elovl5, Eno3, Fdx1, Fnbp1, Foxp1, Gfi1, Gzmb, H1f0, Hic1, Hmgb3, Ighm, Il4ra, Irag2, Itgb2, Itgb7, Itm2a, Lamp1, Ldb3, Lilrb4b, Npc2, Nrip1, Nsmaf, Nsmce1, Pbrm1, Pdcd4, Penk, Phlda1, Plac8, Plin2, Pros1, Rcan3, Rgs10, Rnf145, Scd1, Scd2, Sema4b, Spp1, Stra6, Tceal9, Xbp1, Xlr4a (PMID 16339527)
- Cyp4a10, Cyp4a12b, Cyp4a14, Dhcr7, Fdps, Gck, Idi1, Nsdhl (PMID 15302862)
- Gata3, Il4, Maf (PMID 11970994)
- Akr1b7 (PMID 25949234)
- Ppargc1a (PMID 16513826)

AGN 194204 results in increased secretion of protein:
- Il4, Il5 (PMID 11970994)

AGN 194204 affects the expression of mRNA:
- Fyn (PMID 11970994)

AGN 194204 results in decreased secretion of protein:
- Ifng (PMID 11970994)

Interactions in context:
- PPARA gene mutant form inhibits the reaction [AGN 194204 results in increased expression of CYP4A10 mRNA] (PMID 25689681)
- IL4 protein promotes the reaction [AGN 194204 results in increased secretion of IL4 protein] (PMID 11970994)
- NCOA1 affects the susceptibility to AGN 194204 (PMID 21080969)

Effects on cell and tissue processes:
- AGN 194204 results in increased T-helper 2 cell lineage commitment, in CD4-Positive T-Lymphocytes, Cells, Cultured (PMID 11970994)
- IL4 protein promotes the reaction [AGN 194204 results in increased T-helper 2 cell lineage commitment], in CD4-Positive T-Lymphocytes, Cells, Cultured (PMID 11970994)
